Causal activity model. Organism: Danio rerio.

1. activity of ccn2a [mutant phenotype: PMID 39414788]
   is causally upstream of or within cranial skeletal system development [mutant phenotype: PMID 39414788]

Gene products: ccn2a

Model: cranial skeletal system development enabled by ccn2a Drer